Relations of Homo sapiens SNTG1 in Comparative Toxicogenomics Database, through Pathway Commons
Gene-to-gene relations here were derived automatically, often by joining two papers through a shared chemical. They need not mean that one gene acts on the other.

SNTG1 is affected by 4,4'-sulfonyldiphenol [PMID 31601247]; Arsenic [PMID 25304211]; CGP 52608 [PMID 28238834]; aflatoxin B1 [PMID 27153756]; benzo[a]pyrene [PMID 27901495]; cadmium atom [PMID 35301059]; lead(0) [PMID 31636367]; malathion [PMID 37047231]; methylmercury chloride [PMID 34089799]; testosterone [PMID 33359661].
SNTG1 is in a complex with RORA.